nrg2a (ZFIN:ZDB-GENE-070615-10)
Organism: Danio rerio
Type: Gene Ontology causal activity model

Annotated activities:
- nrg2a acts causally upstream of or within peripheral nervous system development [PMID 18599505]
- nrg2a acts causally upstream of or within ventricular trabecula myocardium morphogenesis [PMID 27926871]
- nrg2a acts causally upstream of or within heart trabecula formation [PMID 28485381]
- nrg2a acts causally upstream of or within neural crest cell migration [PMID 18599505]
- nrg2a acts causally upstream of or within skin epidermis development [PMID 26110643]